Pathway figure: Emerging Link between Tsc1 and FNIP Co-Chaperones of Hsp90 and Cancer
Paper: Emerging Link between Tsc1 and FNIP Co-Chaperones of Hsp90 and Cancer. Sarah J. Backe, et al. Biomolecules. 2022 Jul;12(7):928. PMC9312812, F1
Automatic matches of the figure's words to Homo sapiens gene names (unchecked): FLCN, FNIP1, FNIP2, RHEB, TSC1, TSC2

Caption: FNIPs and Tsc1 in the mTOR pathway. The mTOR pathway is a cellular signaling hub that integrates signals from several pathways and controls protein synthesis. A simplified schematic representation is shown to highlight the role of the FLCN/FNIPs and TSC complexes as mTOR regulators through GAP activity of RagA/C and Rheb, respectively.
